ganoderic acid A
Rattus norvegicus, Comparative Toxicogenomics Database, MeSH C515005

Interactions in context:
- ganoderic acid A inhibits the reaction [Lipopolysaccharides results in increased expression of ACP5 protein] (PMID 39111524)
- ganoderic acid A inhibits the reaction [Lipopolysaccharides results in decreased expression of BGLAP protein] (PMID 39111524)
- ganoderic acid A inhibits the reaction [Lipopolysaccharides results in increased expression of IL1B protein] (PMID 39111524)
- ganoderic acid A inhibits the reaction [Lipopolysaccharides results in decreased expression of SOD2 protein] (PMID 39111524)
- ganoderic acid A inhibits the reaction [Lipopolysaccharides results in increased expression of TNF protein] (PMID 39111524)

Effects on cell and tissue processes:
- ganoderic acid A inhibits the reaction [[Lipopolysaccharides results in increased detection of oxidative stress] which results in increased abundance of Malondialdehyde], in Serum (PMID 39111524)
- ganoderic acid A inhibits the reaction [Lipopolysaccharides results in increased fat cell proliferation], in Femur, Cancellous Bone, Adipocytes (PMID 39111524)
